rRNA-Holder (cpd28537) in ModelSEED biochemistry

Synonyms: an rRNA

MetaCyc rRNA-Holder

Consumed in:
- S-Adenosyl-L-methionine + rRNA-Holder <=> S-Adenosyl-homocysteine + 2-o-methyladenosine-rRNAs (rxn17430, EC 2.1.1.66)
- S-Adenosyl-L-methionine + rRNA-Holder <=> S-Adenosyl-homocysteine + N2-Methyladenine-containing-rRNAs (rxn26309, EC 2.1.1.-)
- S-Adenosyl-L-methionine + rRNA-Holder <=> S-Adenosyl-homocysteine + N6N6-Dimethyladenine-Containing-rRNAs (rxn26347, EC 2.1.1.-)
- rRNA-Holder <=> 2 ssRNAs (rxn26425, EC 3.1.27.6)